Organism: Homo sapiens
Source: UniProt keyword, keyword

Members (27):
- AIPL1, CEP290, CNGA3, CRB1, CRX, GDF6, GUCY2D, IMPDH1, IQCB1, KCNJ13, LCA5, LRAT, MYO7A, NMNAT1, NPHP1, NPHP4, RD3, RDH12, RPE65, RPGRIP1, SDCCAG8, SPATA7, TRAF3IP1, TUBB4B, TULP1, USP45, WDR19

Category: Leber congenital amaurosis